Type: antibody

Targets:
- B7-H3 (CD276) [Cd276] (antibody, binding; pKd 5.8; mouse)
- B7-H3 (CD276) [CD276] (antibody, binding; pKd 8.1; human)
- B7-H3 (CD276) [CD276] (antibody, binding, selective; pKd 6.1; human)

Ligand: risvutatug rezetecan